EC 5.2.1.8: peptidylprolyl isomerase (BRENDA) (part 10 of 14)

Post-translational modification:
- gene encodes mature protein lacking transit peptide; Zea mays, Brassica napus, Solanum lycopersicum [Gassser 1990]
- mechanism for regulation of isoform cyclosporin A activity via oxidation of its thiol groups at C122 and C126, oxidized enzyme is inactive, whereas the reduced enzyme is an efficient isomerase; Schistosoma mansoni [Gourlay 2007]
- glycoprotein (N-glycosylated, probably at two sites in vitro); Plasmodium falciparum [Hirtzlin 1995]
- glycoprotein (microsomal isoform); Rattus norvegicus [Thalhammer 1992]
- lipoprotein; Neisseria gonorrhoeae [Leuzzi 2005]
- phosphoprotein (phosphorylated at Ser19 in vivo and in vitro. In human HeLa cells the protein is most likely modified by casein kinase 2); Homo sapiens [Reimer 2003]
- proteolytic modification (sequence contains a N-terminal signal peptide, with a putative cleavage site between residues A19 and Q20); Bordetella pertussis [Hodak 2008]
- proteolytic modification (sequence contains a putative signal peptide cleavage site between residues S19 and A20); Haemaphysalis longicornis [Boldbaatar 2008]

Variants:
- Par14 knockout leads to suppression of cell growth, phenotype, overview; Homo sapiens [Fujiyama-Nakamura 2009]
- Pin1 knockout mice show reduced neutrophile accumulation in the liver, reduced NF-kappaB activation, and increased nuclear p65 protein expression compared to wild-type mice, phenotypes, overview; Mus musculus [Kuboki 2009]
- Pin1 overexpression increases the reporter activities in cells transfected with reporters containing the vascular endothelial growth factor VEGF gene promoter or with minimal reporters of activator protein-1 and hypoxia response element. VEGF reporter gene activity is significantly inhibited by either hypoxia-inducible factor-alpha siRNA or AP-1 decoy ODN. Pin1 stimulates VEGF expression by activating HIF-1alpha and AP-1, and is a potential therapeutic target of angiogenesis during cancer development; Homo sapiens [Kim 2008a]
- a WW domain mutant of Pin1 can no longer interact with NF-kappaB; Homo sapiens [Fan 2009]
- a mutant lacking the insert-in-flap chaperone domain shoiws 58% of wild-type activity; Thermus thermophilus [Quistgaard 2016]
- analysis of residues conserved in natural Pin1 sequences and during unigenic evolution and screen for completely conserved residues in functional Pin1 mutants by complementation of Ess1 mutant in Saccharomyces cerevisiae; Homo sapiens [Behrsin 2007]
- both hydrogen peroxide and heat stresses induce phosphorylation of neurofilament protein NF-H in transfected HEK-293 cells and primary cortical cultures. Knockdown of Pin1 by transfected Pin1 short interference RNA and dominant negative-Pin1 rescues the effect of stress-induced NF-H phosphorylation; Homo sapiens [Rudrabhatla 2008]
- co-expression of cyclophilin B with TRPV6 channel protein in Xenopus laevis oocytes results in significant increase in TRPV6-mediated calcium uptake. Effect is reversed by addition of cyclosporin A; Homo sapiens [Stumpf 2008]
- construction of DNA T-insertion mutants. PPIase activity in the thylakoid lumen of the mutants lacking either AtFKBP13 or both AtFKBP13 and AtCYP20-2 is 10% and 2%, respectively, of wild-type activity. Residual PPIase activity detected in the double mutant originates from AtCYP20-3. None of the mutants differs from the wild-type plants when grown under normal, cold stress or high light conditions; Arabidopsis thaliana [Ingelsson 2009]
- construction of FKBP22 four helix alpha3 mutant variants by various in vitro probes, rFKBP22D5 and rFKBP22D30 are deletion mutants, while rFKBP22I3 and rFKBP22I6 are insertion mutants. The molecular dimensions, dimerization efficiencies, secondary structures, tertiary structures, stabilities, and protein folding abilities of all mutant proteins differ from those of wild-type rFKBP22, but the rapamycin binding affinities of the mutant proteins are affected very little; Escherichia coli [Jana 2012]
- construction of a cj0596 deletion mutant derivative of strain 81-176, isolation of a revertant of this mutant by restoring the gene to its original chromosomal location using streptomycin counterselection. The cj0596 mutant strain demonstrates a slightly decreased growth rate and lower final growth yield, yet it is more motile and more invasive of human intestinal epithelial cells than wild-type, phenotype, overview; Campylobacter jejuni [Rathbun 2009]
- depletion of Pin1 from HeLa cells causes a cytokinesis defect, overview; Homo sapiens [van der Horst 2009]
- depletion of enzyme by siRNA reduces hormone-dependent transcription from both transfected reporters and an endogenous steroid receptor target gene. Depletion of enzyme in MCF-7 cells reduces the endogenous estrogen-dependent recruitment of p300 to the promoters of estrogen receptor-dependent genes. Enzyme overexpression enhances SRC-3 cellular turnover; Homo sapiens [Yi 2005]
- disruption of the fkpA gene results in a 47.9fold and 32.1fold decrease in thermotolerance in 5-h and 24-h CS cells, respectively, compared to the parental strain; Salmonella enterica subsp. enterica serovar Typhimurium [Kenyon 2010]
- enzyme defective mutant lacks 40-70% of secreted p-nitrophenol phosphorylcholine hydrolase activity. C-terminus of Mip is required for activation/secretion of p-nitrophenol phosphorylcholine hydrolase; Legionella pneumophila [Debroy 2006]
- enzyme deletion mutant, enzyme is not required in log phase of growth. Mutation does not affect the binding of strain to macrophages but decreases intracellular survival in macrophages; Neisseria gonorrhoeae [Leuzzi 2005]
- enzyme is able to replace the essential homolog Ess1 in Saccharomyces cerevisiae; Trypanosoma cruzi [Erben 2007]
- enzyme knockout mutant, in mouse pneumonia model no significant difference to wild-type. Deficiency in enzyme does not reduce binding activity of strain to host target proteins but results in enhanced uptake by professional phagocytes; Streptococcus pneumoniae [Hermans 2006]
- enzyme overexpression renders isolated mitochondria far more susceptible to the permeability transition induced by Ca2+ and oxidative stress. Overexpressing cells maintain a lower inner-membrane potential of mitochondria than those of normal cells. Effects are abolished by cyclosporin A. Cyclosporin-D overexpression promotes NO-induced necrosis and inhibits staurosporine-induced apoptosis; Rattus norvegicus [Li 2004]
- generation of genes ef2898, ef0685, and ef1534 deletion mutants; Enterococcus faecalis [Reffuveille 2012]
- genetic inactivation of isoforms FkpA, PpiA, PpiD, SurA results in a viable strain with decreased growth rate and increased susceptibility to certain antibodies. Expression of P and type 1 pili is severely diminished in the quadruple mutant as well as in absence of SurA alone; Escherichia coli [Justice 2005]
- in isoform Pin1-deficient neuronal cell cultures, H2O2 stress-induced phosphoprotein Tau dephosphorylation at Thr231 is significantly lower than in wild-type neurons; Rattus norvegicus [Galas 2006]
- introduction of point mutations in the prolyl-peptidyl isomerase motif of CyPA. Downregulation of host CyPA by RNA interference, and mutations in viral NS5B, that confers cyclosporine-resistant binding to CyPA, contribute to the cyclosporine resistance of the replicons harboring these mutations; Homo sapiens [Liu 2009]
- mutants lacking PpiB activity exhibit reduced growth at 17°C; Legionella pneumophila [Soederberg 2008]
- mutation of active site residues of Pin1 results in weakened, but not total, abrogation of activity; Homo sapiens [Mercedes-Camacho 2013]
- overexpression of Pin1 reduces wild-type tau stability but increases P301L mutant tau stability; Homo sapiens, Rattus norvegicus [Rudrabhatla 2010]
- overexpression of ROF2 confers tolerance to intracellular acidification by increasing proton extrusion from cells. Expression of ROF2 activates K+ uptake, causing depolarization of the plasma membrane, which activates the electrogenic plasma membrane proton pump, H+-ATPase; Arabidopsis thaliana [Bissoli 2012]
- overexpression of mutant FKBP52-FD67DV, but not of wild-type FKBP52, leads to similar midline targeting errors and premature fasciculation; Xenopus laevis, Rattus norvegicus [Shim 2009]
- overexpression of wild-type isoform CypB attenuates endoplasmic reticulum stress-induced cell death, whereas overexpression of isomerase activity-defective mutant R62A increases Ca2+ leakage from the endoplasmic reticulum and generation of reactive oxygen species and decreases mitochondrial membrane potential resulting in cell death. siRNA-mediated inhibition of CypB expression renders cells more vulnerable to endoplasmic reticulum stress. CypB interacts with the endoplasmic reticulum stress-related chaperones, Bip and Grp94; Rattus norvegicus [Kim 2008b]
- repression of Pin1 expression through either homologue Pin1 knockout or small interfering RNA-mediated knockdown compromises its ability to protect Akt from degradation; Homo sapiens [Liao 2009]
- silencing of Pin1 by siRNA, Pin1 siRNA-transfected neurons show the reduction in perikaryal phosphorylation of NF, siRNA inhibits okadaic acid-induced perikaryal phosphorylation of NF-M/H, immunohistochemic analysis, overview; Rattus norvegicus [Rudrabhatla 2009]
- silencing of isoform cyclophilin A by RNAi leads to a significant reduction in the body weight of engorged ticks and their failure to lay eggs; Haemaphysalis longicornis [Boldbaatar 2008]
- silencing of isoform cyclophilin B by RNAi does not lead to detectable phenotypic changes; Haemaphysalis longicornis [Boldbaatar 2008]
- the deletion mutant comprising the N-terminal domain only, exists in solution as a mixture of monomeric and dimeric species, and exhibits chaperone activity. The deletion mutant comprising the C-terminal domain only is monomeric, and although it shows peptidylprolyl isomerase activity, it is devoid of chaperone function; Escherichia coli [Saul 2004]
- the temperature-sensitive mutant FkpA43 confers 10% activity to colicin M at 30°C and no activity at 42°C, displays a 2fold lower PPIase activity than wild type FkpA for Phe-Pro-176-Val and a 5fold lower activity for Leu-Pro-260-Gly than for Phe-Pro-176-Val (measured at 10°C); Escherichia coli [Helbig 2011]
- A16S (site-directed mutagenesis, dominant-negative Pin1 point mutation); Homo sapiens [Rudrabhatla 2009]
- A78G (52% of wild-type activity); Thermus thermophilus [Quistgaard 2016]
- A82P (mutation in hinge region, 41% of wild-type activity. Unlike wild-type, the mutant unfolds by a non-two state mechanism in the presence of urea. Mutation affects both the shape and size of the protein significantly); Escherichia coli [Polley 2015]
- C113A (isomerase-inactive); Homo sapiens [Lim 2011]
- C113A (mutation in isomerase domain, catalytically inert. Mutation diminishes binding to brain-specifc protein BNIP-H); Homo sapiens [Buschdorf 2008]
- C113D (mutation does not compromise isoform Pin1 function in vivo nor does it abolish catalytic activity. C113 may not be the catalytic nucleophile); Homo sapiens [Behrsin 2007]
- C113S (catalytically inactive); Homo sapiens [St-Denis 2011]
- C113S (decrease in kcat, small in Km value. C113 may not be the catalytic nucleophile); Homo sapiens [Behrsin 2007]
- C115A (Cys at position 52, 62, 115, and 161 are mutated individually to Ala and the purified mutant proteins to retain full affinity for cyclosporin A and equivalent catalytic efficiency as a rotamase); Homo sapiens [Liu 1990b]
- C129S (presence of dithiothreitol, 49% of wild-type activity, presence of H2O2, 84% of wild-type activity); Arabidopsis thaliana [Laxa 2007]
- C138A (site-directed mutagenesis, the mutant shows 93% of wild-type activity); Gossypium hirsutum [Wang 2014]
- C161A (Cys at position 52, 62, 115, and 161 are mutated individually to Ala and the purified mutant proteins to retain full affinity for cyclosporin A and equivalent catalytic efficiency as a rotamase); Homo sapiens [Liu 1990b]
- C171S (presence of dithiothreitol, 25% of wild-type activity, presence of H2O2, 87% of wild-type activity); Arabidopsis thaliana [Laxa 2007]
- C176S (presence of dithiothreitol, 94% of wild-type activity, presence of H2O2, 231% of wild-type activity); Arabidopsis thaliana [Laxa 2007]
- C41A (site-directed mutagenesis, the mutant shows 104% of wild-type activity); Gossypium hirsutum [Wang 2014]
- C51A (site-directed mutagenesis, the mutant shows 93% of wild-type activity); Gossypium hirsutum [Wang 2014]
- C52A (Cys at position 52, 62, 115, and 161 are mutated individually to Ala and the purified mutant proteins to retain full affinity for cyclosporin A and equivalent catalytic efficiency as a rotamase); Homo sapiens [Liu 1990b]
- C54S (presence of dithiothreitol, 40% of wild-type activity, presence of H2O2, 123% of wild-type activity); Arabidopsis thaliana [Laxa 2007]
- C62A (Cys at position 52, 62, 115, and 161 are mutated individually to Ala and the purified mutant proteins to retain full affinity for cyclosporin A and equivalent catalytic efficiency as a rotamase); Homo sapiens [Liu 1990b]
- C69A (about one equivalent of 5-hydroxy-1,4-naphthoquinone results in complete inactivation of the mutant enzyme compared to two equivalent for the wild-type enzyme); Escherichia coli [Hennig 1998]
- C90A (site-directed mutagenesis, the mutant shows 35% of wild-type activity); Gossypium hirsutum [Wang 2014]
- D155R (mutant enzyme has intact isomerase activity and cyclosporin A-binding activity. When complexed to cyclosporin A, the mutant enzyme displays only reduced affinity for calcineurin and much decreased inhibition of calcineurin phosphatase activity); Homo sapiens [Carpentier 2000]
- D158R (mutant enzyme has intact isomerase activity and cyclosporin A-binding activity. When complexed to cyclosporin A, the mutant enzyme displays only reduced affinity for calcineurin and much decreased inhibition of calcineurin phosphatase activity); Homo sapiens [Carpentier 2000]
- D205G (D205 is required for both peptidylprolyl isomerase activity and protein phosphatase 2A activation); Saccharomyces cerevisiae [Jordens 2005]
- D205G (essential for petidyl-prolyl cis/trans isomerase activity and activation of PP2A phosphatase); Saccharomyces cerevisiae [Jordens 2005]
- D23A (78% of wild-type activity); Thermus thermophilus [Quistgaard 2016]
- DELTA208-213 (almost no enzymic activity, 400fold less activity in the activation reaction of PP2A phosphatase); Oryctolagus cuniculus [Jordens 2005]
- DELTA208-213 (dramatic reduction of peptidylprolyl isomerase activity and 400fold reduction of protein phosphatase 2A activation); Homo sapiens [Jordens 2005]
- E178V (slightly more active than wild-type enzyme with succinyl-Ala-Phe-Pro-Phe-4-nitroanilide, as active as wild-type enzyme in refolding of reduced and carboxymethylated RNAse T1, chaperone activity comparable with wild-type, not impaired in association with nascent proteins); Escherichia coli [Kramer 2004]
- F111A (site-directed mutagenesis, the mutant shows 30% of wild-type activity); Gossypium hirsutum [Wang 2014]
- F111Y (site-directed mutagenesis, the mutant shows 20% of wild-type activity); Gossypium hirsutum [Wang 2014]
- F128A (35% of wild-type activity); Thermus thermophilus [Quistgaard 2016]
- F133A (mutant enzymes W121A, H54Q, R55A, F60A, Q111A, F133A, and H126Q. Mutants enzymes H54Q, Q111A, F113A, and W121A retain 3-15% of the catalytic efficiency of the wild-type recombinant enzyme. The mutants R55A, F60A and H126Q, each retain less than 1% of the wild-type recombinant catalytic efficiency. The wild-type enzyme and the mutants R55A, F60A, F113A, and H126Q inhibit calcineurin in the presence of cyclosporin A, whereas W121A does not); Homo sapiens [Zydowsky 1992b]
- F198A (inactive with succinyl-Ala-Phe-Pro-Phe-4-nitroanilide, inactive in refolding of reduced and carboxymethylated RNAse T1, chaperone activity comparable with wild-type, not impaired in association with nascent proteins); Escherichia coli [Kramer 2004]
- F233L (inactive with succinyl-Ala-Phe-Pro-Phe-4-nitroanilide, less active than wild-type enzyme in refolding of reduced and carboxymethylated RNAse T1, chaperone activity comparable with wild-type, not impaired in association with nascent proteins); Escherichia coli [Kramer 2004]
- F60A (mutant enzymes W121A, H54Q, R55A, F60A, Q111A, F133A, and H126Q. Mutants enzymes H54Q, Q111A, F113A, and W121A retain 3-15% of the catalytic efficiency of the wild-type recombinant enzyme. The mutants R55A, F60A and H126Q, each retain less than 1% of the wild-type recombinant catalytic efficiency. The wild-type enzyme and the mutants R55A, F60A, F113A, and H126Q inhibit calcineurin in the presence of cyclosporin A, whereas W121A does not); Homo sapiens [Zydowsky 1992b]
- G148D (the FkpA313 mutant protein, which contains a G148D replacement in the PPIase domain, shows only a very low in vitro PPIase activity with both peptides (the activity amounts to 0.4 and 0.2% that of wild type enzyme)); Escherichia coli [Helbig 2011]
- G77H (mutant enzyme has intact isomerase activity and cyclosporin A-binding activity. When complexed to cyclosporin A, the mutant enzyme displays only reduced affinity for calcineurin and much decreased inhibition of calcineurin phosphatase activity); Homo sapiens [Carpentier 2000]
- H119A (84% of wild-type activity); Thermus thermophilus [Quistgaard 2016]
- H126Q (mutant enzymes W121A, H54Q, R55A, F60A, Q111A, F133A, and H126Q. Mutants enzymes H54Q, Q111A, F113A, and W121A retain 3-15% of the catalytic efficiency of the wild-type recombinant enzyme. The mutants R55A, F60A and H126Q, each retain less than 1% of the wild-type recombinant catalytic efficiency. The wild-type enzyme and the mutants R55A, F60A, F113A, and H126Q inhibit calcineurin in the presence of cyclosporin A, whereas W121A does not); Homo sapiens [Zydowsky 1992b]
- H131A (site-directed mutagenesis, the mutant shows 19% of wild-type activity); Gossypium hirsutum [Wang 2014]
- H134A (site-directed mutagenesis, the mutant shows 30% of wild-type activity); Gossypium hirsutum [Wang 2014]
- H157A (mutant supports viability in yeast complementation assay); Homo sapiens [Bailey 2008]
- H157F (mutant supports viability in yeast complementation assay); Homo sapiens [Bailey 2008]
- H157L (mutant supports viability in yeast complementation assay); Homo sapiens [Bailey 2008]
- H157N (mutant supports viability in yeast complementation assay); Homo sapiens [Bailey 2008]
- H157S (mutant supports viability in yeast complementation assay); Homo sapiens [Bailey 2008]
- H47Q (mutant enzymes W121A, H54Q, R55A, F60A, Q111A, F133A, and H126Q. Mutants enzymes H54Q, Q111A, F113A, and W121A retain 3-15% of the catalytic efficiency of the wild-type recombinant enzyme. The mutants R55A, F60A and H126Q, each retain less than 1% of the wild-type recombinant catalytic efficiency. The wild-type enzyme and the mutants R55A, F60A, F113A, and H126Q inhibit calcineurin in the presence of cyclosporin A, whereas W121A does not); Homo sapiens [Zydowsky 1992b]
- H48A (site-directed mutagenesis, the mutant shows 7.8% of wild-type activity); Gossypium hirsutum [Wang 2014]
- H59A (mutant supports viability in yeast complementation assay); Homo sapiens [Bailey 2008]
- H59F (mutant supports viability in yeast complementation assay but displays significantly reduced growth in yeast compared to wild-type Pin1); Homo sapiens [Bailey 2008]
- H59L (mutant is not viable); Homo sapiens [Bailey 2008]
- H59L/H157A (about 50% of wild-type activity with substrate Trp-Phe-Tyr-Ser(PO3H2)-(cis)-Pro-Arg-4-nitroanilide, no activity with substrate Ala-Glu-(cis)-Pro-Phe-4-nitroanilide); Homo sapiens [Bailey 2008]
- H59L/H157F (about 5% of wild-type activity with substrate Trp-Phe-Tyr-Ser(PO3H2)-(cis)-Pro-Arg-4-nitroanilide, 3% activity with substrate Ala-Glu-(cis)-Pro-Phe-4-nitroanilide); Homo sapiens [Bailey 2008]
- H59L/H157L (mutant supports viability in yeast complementation assay, mutation H157L rescues mutant H59L); Homo sapiens [Bailey 2008]
- H59L/H157S (about 5% of wild-type activity with substrate Trp-Phe-Tyr-Ser(PO3H2)-(cis)-Pro-Arg-4-nitroanilide, no activity with substrate Ala-Glu-(cis)-Pro-Phe-4-nitroanilide); Homo sapiens [Bailey 2008]
- H59N (mutant supports viability in yeast complementation assay); Homo sapiens [Bailey 2008]
- H59S (mutant supports viability in yeast complementation assay); Homo sapiens [Bailey 2008]
- I37G (50% of wild-type activity); Thermus thermophilus [Quistgaard 2016]
- I42S (about 50% of wild-type peptidylprolyl isomerase activity, cells show moderate deficiency in nickel uptake under anaerobic conditions); Escherichia coli [Zhang 2007]
- I42S/F132Y (almost complete loss of peptidylprolyl isomerase activity, retains most of hydrogenase activity and cells show moderate deficiency in nickel uptake under anaerobic conditions); Escherichia coli [Zhang 2007]
- I65P (mutation in hinge region, 6% of wild-type activity. Unlike wild-type, the mutant unfolds by a non-two state mechanism in the presence of urea. Mutation affects both the shape and size of the protein significantly); Escherichia coli [Polley 2015]
- K120A (87% of wild-type activity); Homo sapiens [Chen 2015]
- K63A (decrease in kcat, increase in Km value); Homo sapiens [Behrsin 2007]
- K63A (mutant lacking isomerase activity. Wild-type inhibits FOXO4-induced expression of p27kip1, while mutant K63A does not); Homo sapiens [Brenkman 2008]
- M107A (site-directed mutagenesis, the mutant shows 73% of wild-type activity); Gossypium hirsutum [Wang 2014]
- M96A (39% of wild-type activity); Thermus thermophilus [Quistgaard 2016]
- N35A (71% of wild-type activity); Thermus thermophilus [Quistgaard 2016]
- P16S (10fold decrease in ratio kcat/Km at 10°C. Mutant is extremely sensitive to guanidinium-HCl and shows increased susceptibility to urea. Folding time of the mutant is extended); Homo sapiens [Xu 2008]
- P9Q/R13F/K17V/R18F (mutant designed for crytallizability, crystal structure in complex with 1-(pyridin-4-ylthio)bicyclo[3.3.1]nonan-3-one); Homo sapiens [Babine 1995]
- Q111A (mutant enzymes W121A, H54Q, R55A, F60A, Q111A, F133A, and H126Q. Mutants enzymes H54Q, Q111A, F113A, and W121A retain 3-15% of the catalytic efficiency of the wild-type recombinant enzyme. The mutants R55A, F60A and H126Q, each retain less than 1% of the wild-type recombinant catalytic efficiency. The wild-type enzyme and the mutants R55A, F60A, F113A, and H126Q inhibit calcineurin in the presence of cyclosporin A, whereas W121A does not); Homo sapiens [Zydowsky 1992b]
- Q94A (98% of wild-type activity); Thermus thermophilus [Quistgaard 2016]

References:
[Thalhammer 1992] Thalhammer, T.; Kiefer, L.J.; Jiang, T.; Handschumacher, R.E. Isolation and partial characterization of membran-associated cyclophilin and a related 22-kDa glycoprotein (1992), Eur. J. Biochem., 206, 31-37.
[Hirtzlin 1995] Hirtzlin, J.; Färber, P.M.; Franklin, R.M.; Bell, A. Molecular and biochemical characterization of a Plasmodium falciparum cyclophilin containing a cleavable signal sequence (1995), Eur. J. Biochem., 232, 765-772.
[Liu 1990b] Liu, J.; Albers, M.W.; Chen, C.M.; Schreiber, S.L.; Walsh, C.T. Cloning, expression, and purification of human cyclophilin in Escherichia coli and assessment of the catalytic role of cysteines by site-directed mutagenesis (1990), Proc. Natl. Acad. Sci. USA, 87, 2304-2308.
[Zydowsky 1992b] Zydowsky, L.D.; Etzkorn, F.A.; Chang, H.Y.; Ferguson, S.B.; Stolz, L.A.; Ho, S.I.; Walsh, C.T. Active site mutants of human cyclophilin A separate peptidyl-prolyl isomerase activity from cyclosporin A binding and calcineurin inhibition (1992), Protein Sci., 1, 1092-1099.
[Hennig 1998] Hennig, L.; Christner, C.; Kipping, M.; Schelbert, B.; Rucknagel, K.P.; Grabley, S.; Kullertz, G.; Fischer, G. Selective inactivation of parvulin-like peptidyl-prolyl cis/trans isomerases by juglone (1998), Biochemistry, 37, 5953-5960.
[Kramer 2004] Kramer, G.; Patzelt, H.; Rauch, T.; Kurz, T.A.; Vorderwulbecke, S.; Bukau, B.; Deuerling, E. Trigger factor's peptidyl-prolyl cis/trans isomerase activity is not essential for the folding of cytosolic proteins in Escherichia coli (2004), J. Biol. Chem., 279, 14165-14179.
[Reimer 2003] Reimer, T.; Weiwad, M.; Schierhorn, A.; Ruecknagel, P.K.; Rahfeld, J.U.; Bayer, P.; Fischer, G. Phosphorylation of the N-terminal domain regulates subcellular localization and DNA binding properties of the peptidyl-prolyl cis/trans isomerase hPar14 (2003), J. Mol. Biol., 330, 955-966.
[Saul 2004] Saul, F.A.; Arie, J.P.; Vulliez-le Normand, B.; Kahn, R.; Betton, J.M.; Bentley, G.A. Structural and functional studies of FkpA from Escherichia coli, a cis/trans peptidyl-prolyl isomerase with chaperone activity (2004), J. Mol. Biol., 335, 595-608.
[Gassser 1990] Gassser, C.S.; Gunning, D.A.; Budelier, K.A.; Brown, S.M. Structure and expression of cytosolic cyclophilin/peptidyl-prolyl cis-trans isomerase of higher plants and production of active tomato cyclophilin in Escherichia coli (1990), Proc. Natl. Acad. Sci. USA, 87, 9519-9523.
[Carpentier 2000] Carpentier, M.; Allain, F.; Haendler, B.; Slomianny, M.C.; Spik, G. Delineation of the calcineurin-interacting region of cyclophilin B (2000), Protein Sci., 9, 2386-2393.
[Li 2004] Li, Y.; Johnson, N.; Capano, M.; Edwards, M.; Crompton, M. Cyclophilin-D promotes the mitochondrial permeability transition but has opposite effects on apoptosis and necrosis (2004), Biochem. J., 383, 101-109.
[Justice 2005] Justice, S.S.; Hunstad, D.A.; Harper, J.R.; Duguay, A.R.; Pinkner, J.S.; Bann, J.; Frieden, C.; Silhavy, T.J.; Hultgren, S.J. Periplasmic peptidyl prolyl cis-trans isomerases are not essential for viability, but SurA is required for pilus biogenesis in Escherichia coli (2005), J. Bacteriol., 187, 7680-7686.
[Jordens 2005] Jordens, J.; Janssens, V.; Longin, S.; Stevens, I.; Martens, E.; Bultynck, G.; Engelborghs, Y.; Lescrinier, E.; Waelkens, E.; Goris, J.; Van Hoof, C. The PP2A phosphatase activator (PTPA) is a novel peptidyl-prolyl cis/trans isomerase (2005), J. Biol. Chem., 281, 6349-6357.
[Hermans 2006] Hermans, P.W.; Adrian, P.V.; Albert, C.; Estevao, S.; Hoogenboezem, T.; Luijendijk, I.H.; Kamphausen, T.; Hammerschmidt, S. The Streptococcal lipoprotein rotamase A (SlrA) is a functional peptidyl-prolyl isomerase involved in pneumococcal colonization (2006), J. Biol. Chem., 281, 968-976.
[Yi 2005] Yi, P.; Wu, R.C.; Sandquist, J.; Wong, J.; Tsai, S.Y.; Tsai, M.J.; Means, A.R.; O'Malley, B.W. Peptidyl-prolyl isomerase 1 (Pin1) serves as a coactivator of steroid receptor by regulating the activity of phosphorylated steroid receptor coactivator 3 (SRC-3/AIB1) (2005), Mol. Cell. Biol., 25, 9687-9699.
[Leuzzi 2005] Leuzzi, R.; Serino, L.; Scarselli, M.; Savino, S.; Fontana, M.R.; Monaci, E.; Taddei, A.; Fischer, G.; Rappuoli, R.; Pizza, M. Ng-MIP, a surface-exposed lipoprotein of Neisseria gonorrhoeae, has a peptidyl-prolyl cis/trans isomerase (PPIase) activity and is involved in persistence in macrophages (2005), Mol. Microbiol., 58, 669-681.
[Laxa 2007] Laxa, M.; Koenig, J.; Dietz, K.J.; Kandlbinder, A. Role of the cysteine residues in Arabidopsis thaliana cyclophilin CYP20-3 in peptidyl-prolyl cis-trans isomerase and redox-related functions (2007), Biochem. J., 401, 287-297.
[Babine 1995] Babine, R.E.; Bleckman, T.M.; Kissinger, C.R.; Showalter, R.; Pelletier, L.A.; Lewis, C.; Tucker, K.; Moomaw, E.; Parge H.E.; Villafranca, J.E. Design, synthesis and X-ray crystallographic studies of novel FKBP-12 ligands (1995), Bioorg. Med. Chem. Lett., 5, 1719-1724.
[Debroy 2006] Debroy, S.; Aragon, V.; Kurtz, S.; Cianciotto, N.P. Legionella pneumophila Mip, a surface-exposed peptidylproline cis-trans-isomerase, promotes the presence of phospholipase C-like activity in culture supernatants (2006), Infect. Immun., 74, 5152-5160.
[Zhang 2007] Zhang, J.W.; Leach, M.R.; Zamble, D.B. The peptidyl-prolyl isomerase activity of SlyD is not required for maturation of Escherichia coli hydrogenase (2007), J. Bacteriol., 189, 7942-7944.
[Galas 2006] Galas, M.C.; Dourlen, P.; Begard, S.; Ando, K.; Blum, D.; Hamdane, M.; Buee, L. The peptidylprolyl cis/trans-isomerase Pin1 modulates stress-induced dephosphorylation of Tau in neurons. Implication in a pathological mechanism related to Alzheimer disease (2006), J. Biol. Chem., 281, 19296-19304.
[Gourlay 2007] Gourlay, L.J.; Angelucci, F.; Baiocco, P.; Boumis, G.; Brunori, M.; Bellelli, A.; Miele, A.E. The three-dimensional structure of two redox states of cyclophilin A from Schistosoma mansoni. Evidence for redox regulation of peptidyl-prolyl cis-trans isomerase activity (2007), J. Biol. Chem., 282, 24851-24857.
[Behrsin 2007] Behrsin, C.D.; Bailey, M.L.; Bateman, K.S.; Hamilton, K.S.; Wahl, L.M.; Brandl, C.J.; Shilton, B.H.; Litchfield, D.W. Functionally important residues in the peptidyl-prolyl isomerase Pin1 revealed by unigenic evolution (2007), J. Mol. Biol., 365, 1143-1162.
[Erben 2007] Erben, E.D.; Daum, S.; Tellez-Inon, M.T. The Trypanosoma cruzi PIN1 gene encodes a parvulin peptidyl-prolyl cis/trans isomerase able to replace the essential ESS1 in Saccharomyces cerevisiae (2007), Mol. Biochem. Parasitol., 153, 186-193.
[Soederberg 2008] Soederberg, M.A.; Cianciotto, N.P. A Legionella pneumophila peptidyl-prolyl cis-trans isomerase present in culture supernatants is necessary for optimal growth at low temperatures (2008), Appl. Environ. Microbiol., 74, 1634-1638.
[Kim 2008a] Kim, M.R.; Choi, H.S.; Heo, T.H.; Hwang, S.W.; Kang, K.W. Induction of vascular endothelial growth factor by peptidyl-prolyl isomerase Pin1 in breast cancer cells (2008), Biochem. Biophys. Res. Commun., 369, 547-553.
[Bailey 2008] Bailey, M.L.; Shilton, B.H.; Brandl, C.J.; Litchfield, D.W. The dual histidine motif in the active site of Pin1 has a structural rather than catalytic role (2008), Biochemistry, 47, 11481-11489.
[Xu 2008] Xu, L.R.; Yan, X.; Luo, M.; Guan, Y.X.; Yao, S.J. Preparation, characterization and refolding in vitro of a recombinant human cyclophilin A mutant: effect of a single Pro/Ser substitution on cyclophilin A structure and properties (2008), Biotechnol. Prog., 24, 302-310.
[Brenkman 2008] Brenkman, A.B.; de Keizer, P.L.; van den Broek, N.J.; van der Groep, P.; van Diest, P.J.; van der Horst, A.; Smits, A.M.; Burgering, B.M. The peptidyl-isomerase Pin1 regulates p27kip1 expression through inhibition of Forkhead box O tumor suppressors (2008), Cancer Res., 68, 7597-7605.
[Stumpf 2008] Stumpf, T.; Zhang, Q.; Hirnet, D.; Lewandrowski, U.; Sickmann, A.; Wissenbach, U.; Doerr, J.; Lohr, C.; Deitmer, J.W.; Fecher-Trost, C. The human TRPV6 channel protein is associated with cyclophilin B in human placenta (2008), J. Biol. Chem., 283, 18086-18098.
[Rudrabhatla 2008] Rudrabhatla, P.; Zheng, Y.L.; Amin, N.D.; Kesavapany, S.; Albers, W.; Pant, H.C. Pin1-dependent prolyl isomerization modulates the stress-induced phosphorylation of high molecular weight neurofilament protein (2008), J. Biol. Chem., 283, 26737-26747.
[Kim 2008b] Kim, J.; Choi, T.G.; Ding, Y.; Kim, Y.; Ha, K.S.; Lee, K.H.; Kang, I.; Ha, J.; Kaufman, R.J.; Lee, J.; Choe, W.; Kim, S.S. Overexpressed cyclophilin B suppresses apoptosis associated with ROS and Ca2+ homeostasis after ER stress (2008), J. Cell Sci., 121, 3636-3648.
[Hodak 2008] Hodak, H.; Wohlkoenig, A.; Smet-Nocca, C.; Drobecq, H.; Wieruszeski, J.M.; Senechal, M.; Landrieu, I.; Locht, C.; Jamin, M.; Jacob-Dubuisson, F. The peptidyl-prolyl isomerase and chaperone Par27 of Bordetella pertussis as the prototype for a new group of parvulins (2008), J. Mol. Biol., 376, 414-426.
[Buschdorf 2008] Buschdorf, J.P.; Chew, L.L.; Soh, U.J.; Liou, Y.C.; Low, B.C. Nerve growth factor stimulates interaction of Cayman ataxia protein BNIP-H/Caytaxin with peptidyl-prolyl isomerase Pin1 in differentiating neurons (2008), PLoS ONE, 3, e2686.
[Boldbaatar 2008] Boldbaatar, D.; Kilonzo, R.M.; Battur, B.; Umemiya, R.; Liao, M.; Tanaka, T.; Xuan, X.; Fujisaki, K. Identification of two forms of cyclophilin from the hard tick Haemaphysalis longicornis (2008), Process Biochem., 43, 615-625.
[Kenyon 2010] Kenyon, W.J.; Humphreys, S.; Roberts, M.; Spector, M.P. Periplasmic peptidyl-prolyl isomerases SurA and FkpA play an important role in the starvation-stress response (SSR) of Salmonella enterica serovar Typhimurium (2010), Antonie van Leeuwenhoek, 98, 51-63.
[Rathbun 2009] Rathbun, K.; Hall, J.; Thompson, S. Cj0596 is a periplasmic peptidyl prolyl cis-trans isomerase involved in Campylobacter jejuni motility, invasion, and colonization (2009), BMC Microbiol., 9, 160.
[Fan 2009] Fan, G.; Fan, Y.; Gupta, N.; Matsuura, I.; Liu, F.; Zhou, X.Z.; Lu, K.P.; Gelinas, C. Peptidyl-prolyl isomerase Pin1 markedly enhances the oncogenic activity of the rel proteins in the nuclear factor-kappaB family (2009), Cancer Res., 69, 4589-4597.
[van der Horst 2009] van der Horst, A.; Khanna, K.K. The peptidyl-prolyl isomerase Pin1 regulates cytokinesis through Cep55 (2009), Cancer Res., 69, 6651-6659.
[Rudrabhatla 2010] Rudrabhatla, P.; Pant, H.C. Phosphorylation-specific peptidyl-prolyl isomerization of neuronal cytoskeletal proteins by Pin1: implications for therapeutics in neurodegeneration (2010), J. Alzheimers Dis., 19, 389-403.
[Kuboki 2009] Kuboki, S.; Sakai, N.; Clarke, C.; Schuster, R.; Blanchard, J.; Edwards, M.J.; Lentsch, A.B. The peptidyl-prolyl isomerase, Pin1, facilitates NF-kappaB binding in hepatocytes and protects against hepatic ischemia/reperfusion injury (2009), J. Hepatol., 51, 296-306.
[Rudrabhatla 2009] Rudrabhatla, P.; Albers, W.; Pant, H.C. Peptidyl-prolyl isomerase 1 regulates protein phosphatase 2A-mediated topographic phosphorylation of neurofilament proteins (2009), J. Neurosci., 29, 14869-14880.
[Liu 2009] Liu, Z.; Yang, F.; Robotham, J.M.; Tang, H. Critical role of cyclophilin A and its prolyl-peptidyl isomerase activity in the structure and function of the hepatitis C virus replication complex (2009), J. Virol., 83, 6554-6565.
[Fujiyama-Nakamura 2009] Fujiyama-Nakamura, S.; Yoshikawa, H.; Homma, K.; Hayano, T.; Tsujimura-Takahashi, T.; Izumikawa, K.; Ishikawa, H.; Miyazawa, N.; Yanagida, M.; Miura, Y.; Shinkawa, T.; Yamauchi, Y.; Isobe, T.; Takahashi, N. Parvulin (Par14), a peptidyl-prolyl cis-trans isomerase, is a novel rRNA processing factor that evolved in the metazoan lineage (2009), Mol. Cell. Proteomics, 8, 1552-1565.
[Shim 2009] Shim, S.; Yuan, J.P.; Kim, J.Y.; Zeng, W.; Huang, G.; Milshteyn, A.; Kern, D.; Muallem, S.; Ming, G.L.; Worley, P.F. Peptidyl-prolyl isomerase FKBP52 controls chemotropic guidance of neuronal growth cones via regulation of TRPC1 channel opening (2009), Neuron, 64, 471-483.
[Liao 2009] Liao, Y.; Wei, Y.; Zhou, X.; Yang, J.Y.; Dai, C.; Chen, Y.J.; Agarwal, N.K.; Sarbassov, D.; Shi, D.; Yu, D.; Hung, M.C. Peptidyl-prolyl cis/trans isomerase Pin1 is critical for the regulation of PKB/Akt stability and activation phosphorylation (2009), Oncogene, 28, 2436-2445.
[Ingelsson 2009] Ingelsson, B.; Shapiguzov, A.; Kieselbach, T.; Vener, A.V. Peptidyl-prolyl isomerase activity in chloroplast thylakoid lumen is a dispensable function of immunophilins in Arabidopsis thaliana (2009), Plant Cell Physiol., 50, 1801-1814.
[Helbig 2011] Helbig, S.; Patzer, S.I.; Schiene-Fischer, C.; Zeth, K.; Braun, V. Activation of colicin M by the FkpA prolyl cis-trans isomerase/chaperone (2011), J. Biol. Chem., 286, 6280-6290.
[St-Denis 2011] St-Denis, N.A.; Bailey, M.L.; Parker, E.L.; Vilk, G.; Litchfield, D.W. Localization of phosphorylated CK2alpha to the mitotic spindle requires the peptidyl-prolyl isomerase Pin1 (2011), J. Cell Sci., 124, 2341-2348.
[Lim 2011] Lim, Y.S.; Tran, H.T.; Park, S.J.; Yim, S.A.; Hwang, S.B. Peptidyl-prolyl isomerase Pin1 is a cellular factor required for hepatitis C virus propagation (2011), J. Virol., 85, 8777-8888.
[Jana 2012] Jana, B.; Sau, S. The helix located between the two domains of a mip-like peptidyl-prolyl cis-trans isomerase is crucial for its structure, stability, and protein folding ability (2012), Biochemistry, 51, 7930-7939.
[Mercedes-Camacho 2013] Mercedes-Camacho, A.Y.; Mullins, A.B.; Mason, M.D.; Xu, G.G.; Mahoney, B.J.; Wang, X.; Peng, J.W.; Etzkorn, F.A. Kinetic isotope effects support the twisted amide mechanism of Pin1 peptidyl-prolyl isomerase (2013), Biochemistry, 52, 7707-7713.
[Reffuveille 2012] Reffuveille, F.; Connil, N.; Sanguinetti, M.; Posteraro, B.; Chevalier, S.; Auffray, Y.; Rince, A. Involvement of peptidylprolyl cis/trans isomerases in Enterococcus faecalis virulence (2012), Infect. Immun., 80, 1728-1735.
[Bissoli 2012] Bissoli, G.; Ninoles, R.; Fresquet, S.; Palombieri, S.; Bueso, E.; Rubio, L.; Garcia-Sanchez, M.J.; Fernandez, J.A.; Mulet, J.M.; Serrano, R. Peptidyl-prolyl cis-trans isomerase ROF2 modulates intracellular pH homeostasis in Arabidopsis (2012), Plant J., 70, 704-716.
[Wang 2014] Wang, P.; Li, X.Z.; Cui, H.R.; Feng, Y.G.; Wang, X.Y. Identification and functional analysis of a novel parvulin-type peptidyl-prolyl isomerase from Gossypium hirsutum (2014), Plant Physiol. Biochem., 76, 58-66.
[Polley 2015] Polley, S.; Chakravarty, D.; Chakrabarti, G.; Chattopadhyaya, R.; Sau, S. Proline substitutions in a Mip-like peptidyl-prolyl cis-trans isomerase severely affect its structure, stability, shape and activity (2015), Biochim. Open, 1, 28-39 .
[Quistgaard 2016] Quistgaard, E.; Weininger, U.; Ural-Blimke, Y.; Modig, K.; Nordlund, P.; Akke, M.; Loew, C. Molecular insights into substrate recognition and catalytic mechanism of the chaperone and FKBP peptidyl-prolyl isomerase SlyD (2016), BMC Biol., 14, 82 .
[Chen 2015] Chen, J.; Chen, S.; Wang, J.; Zhang, M.; Gong, Z.; Wei, Y.; Li, L.; Zhang, Y.; Zhao, X.; Jiang, S.; Yu, L. Cyclophilin J is a novel peptidyl-prolyl isomerase and target for repressing the growth of hepatocellular carcinoma (2015), PLoS ONE, 10, e0127668 .